Protein complexes predicted from mass spectrometry experiments, hu.MAP 3.0, confidence level 1 of 6 (1 is the highest)
Organism: Homo sapiens

Complex 02840.1: TMEM258, PCDHAC2
Complex 02841.1: CD3G, LMBR1
Complex 02842.1: SNN, TES
Complex 02843.1: PIGX, ORAI1
Complex 02844.1: B3GNT5, CRNN
Complex 02845.1: HADHB, MTNAP1
Complex 02846.1: MBTPS2, IL17RC, DISP1
Complex 02847.1: CNTNAP1, SEMA4A
Complex 02848.1: CLCN4, TMEM9
Complex 02849.1: CEP120, HYLS1
Complex 02850.1: CSTB, CTSH
Complex 02851.1: BRD1, H2BC11, H1-0, ZNF22, RPL23A, RPS26, RPL24, GRSF1, DNAJC9, RSL24D1
Complex 02852.1: SLC2A1, RAB18
Complex 02853.1: TMEM62, HERC3
Complex 02854.1: RAD17, RB1, CHTF8, RFC4, RFC2, RFC5, RFC3, ATAD5, CDC6, DSCC1
Complex 02855.1: ARC, RIN2
Complex 02856.1: PGAP6, ATP1B4
Complex 02857.1: NRM, HS3ST2
Complex 02858.1: MFNG, SAMD8
Complex 02859.1: NKX2-2, S100B, TIGD4, CNTROB, FNBP1, CPLANE1
Complex 02860.1: COL23A1, PM20D2
Complex 02861.1: ANOS1, ZBTB1, ZFP37
Complex 02862.1: PSMB3, RNF181
Complex 02863.1: AKAP8, MYCBP, AKAP8L
Complex 02864.1: ODC1, OAZ3
Complex 02865.1: CLIC6, CLIC5, CLIC4
Complex 02866.1: FCRL4, TREX1
Complex 02867.1: PRMT3, PDCD2L, ZNF277
Complex 02868.1: RUFY3, RUFY2, RUFY1
Complex 02869.1: TP53I11, SELENOT, TMPPE, KTI12, GPR35
Complex 02870.1: ARHGAP42, GCH1
Complex 02871.1: DHRS12, S100A3, PLCD1, SELENBP1, LRRC15, OR51E2
Complex 02872.1: CCDC172, CCDC122
Complex 02873.1: LGALS1, ACE, CR2, MEGF9
Complex 02874.1: RPL22L1, CKAP2
Complex 02875.1: INSL4, ZFAND2A, TESC
Complex 02876.1: HOXB1, HOXD1, ANGEL1
Complex 02877.1: SFPQ, NONO
Complex 02878.1: PPP1R15A, PLEKHA1
Complex 02879.1: ADAMTS12, SNRK
